Reaction: UDP-D-glucose + Lipopolysaccharide <-> UDP + D-Glucosyllipopolysaccharide (SABIO-RK)
Pathways: Lipopolysaccharide biosynthesis
KEGG Reaction: R01994